MNXR111873: R08321

Reaction: oxcarbazepine = licarbazepine
Not balanced or not checked.
Compounds:
- oxcarbazepine (MNXM12539; chebi:7824), C15H12N2O2, charge 0, SMILES NC(=O)N1C2=C(C=CC=C2)CC(=O)C2=C1C=CC=C2
- licarbazepine (MNXM6626; chebi:701), C15H14N2O2, charge 0, SMILES NC(=O)N1C2=C(C=CC=C2)CC(O)C2=C1C=CC=C2

The same reaction in each source database:
- KEGG R08321: Oxcarbazepine <=> 10-Hydroxycarbazepine
- ModelSEED rxn11849 (R08321): 2 H+ + Oxcarbazepine = GP 47779
